# Barringtogenol C
KEGG compound C08931

[Properties]
* Formula: C30H50O5
* Exact mass: 490.3658
* Mol weight: 490.71

[Classification]
* Phytochemical compounds > Terpenoids > Triterpenoids (C30) > Oleananes

[Cross-references]
* CAS: 17304-24-4
* PubChem: 11123
* KNApSAcK: C00003505
* NIKKAJI: J82.279E
